Interleukin-1 receptor-associated kinase 4 (gene IRAK4, UniProt Q1RMT8, BMDBP00483)

Organism: Bos taurus
Type: enzyme
EC: 2.7.11.1
General function: Involved in ATP binding
Specific function: Serine/threonine-protein kinase that plays a critical role in initiating innate immune response against foreign pathogens. Involved in Toll-like receptor (TLR) and IL-1R signaling pathways. Is rapidly recruited by MYD88 to the receptor-signaling complex upon TLR activation to form the Myddosome together with IRAK2. Phosphorylates initially IRAK1, thus stimulating the kinase activity and intensive autophosphorylation of IRAK1. Phosphorylates E3 ubiquitin ligases Pellino proteins (PELI1, PELI2 and PELI3) to promote pellino-mediated polyubiquitination of IRAK1. Then, the ubiquitin-binding domain of IKBKG/NEMO binds to polyubiquitinated IRAK1 bringing together the IRAK1-MAP3K7/TAK1-TRAF6 complex and the NEMO-IKKA-IKKB complex. In turn, MAP3K7/TAK1 activates IKKs (CHUK/IKKA and IKBKB/IKKB) leading to NF-kappa-B nuclear translocation and activation. Alternatively, phosphorylates TIRAP to promote its ubiquitination and subsequent degradation. Phosphorylates NCF1 and regulates NADPH oxidase activation after LPS stimulation suggesting a similar mechanism during microbial infections (By similarity).

Associated metabolites
Magnesium; ADP